glycolysis (part 2 of 2)

Organism: Homo sapiens
Source: HumanCyc 17.1

Reaction steps (part 2 of 2):
5. phosphate + NAD+ + D-glyceraldehyde 3-phosphate <=> H+ + 1,3-bisphospho-D-glycerate + NADH (EC 1.2.1.12; GAPOXNPHOSPHN-RXN)
   enzyme: glyceraldehyde-3-phosphate dehydrogenase, encoded by GAPDHS; evidence: experimental, PMID 21269272. Note: Glyceraldehyde-3-phosphate dehydrogenase (GAPDH) is a key enzyme in glycolysis that catalyzes the first step of the pathway by converting D-glyceraldehyde 3-phosphate (G3P) into 3-phospho-D-glyceroyl phosphate [PMID 3170585]. It also catalyzes the reverse reaction in gluconeogenesis. Full length cDNAs encoding the enzyme have been isolated and sequenced several times [PMID 6096821, 2987855]. The gene has also been cloned and analyzed, and shown to consist of 9 exons and 8 introns. Transfection of rodent cells with the intact human gene resulted in the expression of a correctly initiated mRNA and an enzymatically active human GAPDH polypeptide [PMID 3170585]. The protein is known to possess diverse activities in mammalian cells, which are strictly regulated according to subcellular localization and oligomeric structure. In addition to its classical glycolytic function as a cytoplasmic tetramer, the enzyme can be translocated to the nucleus, where it involved in neuronal apoptosis, tRNA export, DNA replication and DNA repair ([PMID 10407139] and references therein, [PMID 12428732]). Several highly homologous genes are present in human DNA, most of which are considered to be pseudogenes [PMID 6095107, 6096136, 2793178]. GAPDH has multiple isoforms including glyceraldehyde-3-phosphate dehydrogenase [PMID 20164570]. This isozyme is essential for the survival of spermatozoa in the testis and a putative target for non hormonal contraception [PMID 21269272].
   enzyme: glyceraldehyde-3-phosphate dehydrogenase, encoded by GAPDH; evidence: experimental, PMID 3170585. Note: Glyceraldehyde-3-phosphate dehydrogenase (GAPDH) is a key enzyme in glycolysis that catalyzes the first step of the pathway by converting D-glyceraldehyde 3-phosphate (G3P) into 3-phospho-D-glyceroyl phosphate [PMID 3170585]. It also catalyzes the reverse reaction in gluconeogenesis. Full length cDNAs encoding the enzyme have been isolated and sequenced several times [PMID 6096821, 2987855]. The gene has also been cloned and analyzed, and shown to consist of 9 exons and 8 introns. Transfection of rodent cells with the intact human gene resulted in the expression of a correctly initiated mRNA and an enzymatically active human GAPDH polypeptide [PMID 3170585]. The protein is known to possess diverse activities in mammalian cells, which are strictly regulated according to subcellular localization and oligomeric structure. In addition to its classical glycolytic function as a cytoplasmic tetramer, the enzyme can be translocated to the nucleus, where it involved in neuronal apoptosis, tRNA export, DNA replication and DNA repair ([PMID 10407139] and references therein, [PMID 12428732]). Several highly homologous genes are present in human DNA, most of which are considered to be pseudogenes [PMID 6095107, 6096136, 2793178]. GAPDH has multiple isoforms including testis-specific glyceraldehyde-3-phosphate dehydrogenase monomer [PMID 20164570].
6. ADP + 1,3-bisphospho-D-glycerate <=> 3-phospho-D-glycerate + ATP (EC 2.7.2.3; PHOSGLYPHOS-RXN)
   enzyme: phosphoglycerate kinase, encoded by PGK2; located in cytosol; evidence: experimental, PMID 3453121. Note: Phosphoglycerate kinase (PGK) catalyzes the interconversion of 1,3 diphosphoglycerate and 3-phosphoglycerate. Enzyme activity during glycolysis produces one mole of ATP [PMID 6188151]. There are two isoforms of PGK, phosphoglycerate kinase 1 and phosphoglycerate kinase 2. The human PGK-1 gene is an X-linked gene consisting of 11 exons and 10 introns constitutively expressed in all somatic cells [PMID 3453121]. X-ray chrystallography studies of the horse muscle enzyme have revealed two protein domains for the enzyme [PMID 450128]. The PGK sequence has been highly conserved through the course of evolution. Several PGK variants exist, some of them are deficient in enzyme activity and can cause hemolytic anemia [PMID 7391028]. PGK-2 is an autosomal gene expressed in the testis in the late stages of spermatogenesis. The autosomal sequence lacks introns and has features of a processed gene or retroposon [PMID 3453121].
   enzyme: phosphoglycerate kinase, encoded by PGK1; evidence: experimental, PMID 18463139. Note: Phosphoglycerate kinase (PGK) catalyzes the interconversion of 1,3 diphosphoglycerate and 3-phosphoglycerate. Enzyme action during glycolysis produces one mole of ATP [PMID 6188151]. There are two isoforms of PGK, phosphoglycerate kinase 1 and phosphoglycerate kinase 2. The human PGK-1 gene is an X-linked gene consisting of 11 exons and 10 introns constitutively expressed in all somatic cells [PMID 3453121]. X-ray chrystallography studies of the horse muscle enzyme have revealed two protein domains for the enzyme [PMID 450128]. The PGK sequence has been highly conserved through the course of evolution. Several PGK variants exist, some of them are deficient in enzyme activity and can cause hemolytic anemia [PMID 7391028]. PGK-2 is an autosomal gene expressed in the testis in the late stages of spermatogenesis. The autosomal sequence lacks introns and has features of a processed gene or retroposon [PMID 3453121].
7. 3-phospho-D-glycerate <=> 2-phospho-D-glycerate (EC 5.4.2.1; 3PGAREARR-RXN)
   enzyme: phosphoglycerate mutase, encoded by PGAM1; evidence: experimental, PMID 2543188. Note: There are three isoforms of phosphoglycerate mutase (PGAM) in mammals, bisphosphoglycerate mutase in erythrocytes, phosphoglycerate mutase 2 (type M) in muscle and phosphoglycerate mutase 1 (type B) in all other tissues [PMID 6262916]. The enzyme is a homodimer that catalyzes the interconversion of 2-phosphoglycerate and 3-phosphoglycerate using 2,3-bisphosphoglycerate [PMID 8447317]. It can also catalyze EC 5.4.2.4 and EC 3.1.3.13 to a lesser extent. The expression of PGAM is developmentally regulated. Fetal skeletal muscle has almost entirely the PGAM-B isoform which transitions to the PGAM-M isoform during the 3rd month of gestation [PMID 8447317]. PGAM1 is activated by an intrinsic phosphatase that converts 2,3-bisphosphoglycerate to 2-PGA, phosphorylating histidine in the active site histidine [PMID 2543188]. The phosphohistidine is required to carryout the mutase reaction, converting 3-PGA to 2-PGA in glycolysis. PGAM1 may catalyze a rate-determining step in glycolysis in some tissue like tumor cells, heart and leukocytes [PMID 22157007]. Inhibition of PGAM1 is lethal to cancer cells [PMID 16200062]. Glycolysis can be regulated by sirtuin mediated deacetylation of PGAM1 [PMID 22157007]. There are several members of the PGAM-B gene family in humans that are processed genes. Evolutionary analysis indicates that the PGAM-B gene is the progenitor of the PGAM-M gene [PMID 2846553].
   enzyme: phosphoglycerate mutase, encoded by PGAM2; evidence: experimental, PMID 2543188. Note: There are three isoforms of phosphoglycerate mutase (PGAM) in mammals, bisphosphoglycerate mutase in erythrocytes, phosphoglycerate mutase 2 (type M) in muscle and phosphoglycerate mutase 1 (type B) in all other tissues [PMID 6262916]. The enzyme is a homodimer that catalyzes the interconversion of 2-phosphoglycerate and 3-phosphoglycerate using 2,3-bisphosphoglycerate as a cofactor [PMID 8447317]. It can also catalyze EC 5.4.2.4 and EC 3.1.3.13 to a lesser extent. The expression of PGAM is developmentally regulated. Fetal skeletal muscle has almost entirely the PGAM-B isoform which transitions to the PGAM-M isoform during the 3rd month of gestation [PMID 8447317]. Patients with genetic defects involving the muscle specific PGAM enzyme have a deficiency of PGAM activity in muscle resulting in cramps, muscle necrosis and myoglobinuria post-exercise [PMID 8447317]. The disorder is inherited in an autosomal recessive fashion [PMID 6308514].
   enzyme: phosphoglycerate mutase, encoded by BPGM; evidence: experimental, PMID 15181008
8. 2-phospho-D-glycerate <=> H2O + phosphoenolpyruvate (EC 4.2.1.11; 2PGADEHYDRAT-RXN)
   enzyme: phosphoglycerate enolase, encoded by ENO2; evidence: experimental, PMID 2045099. Note: Mammalian enolase is composed of 3 subunits, alpha, beta and gamma, which can form homo or heterodimers and make up 3 isoforms of the enzyme, alpha enolase, beta enolase and gamma enolase [PMID 2373081]. The alpha/gamma heterodimer and the gamma/gamma homodimeric form of the enzyme are expressed in brain [PMID 3208766]. Antibodies against gamma enolase have been found in the serum of patients with adult T cell leukemia and may be used as a diagnostic marker for the disease [PMID 12353304].
   enzyme: phosphoglycerate enolase, encoded by ENO3; evidence: experimental, PMID 11506403. Note: Mammalian enolase is composed of 3 subunits, alpha, beta and gamma, which can form homo or heterodimers and make up 3 isoforms of the enzyme, alpha enolase, beta enolase and gamma enolase [PMID 2373081]. The alpha/beta heterodimer and beta/beta homodimer are found in skeletal muscle. In adult human muscle, the majority of enolase activity is accounted for by the beta-enolase subunit. Mutations in the ENO3 gene result in glycogen storage disease type 13 [PMID 11506403].
   enzyme: phosphoglycerate enolase, encoded by ENO1; evidence: experimental, PMID 1369209. Note: Mammalian enolase is composed of 3 subunits, alpha, beta and gamma, which can form homo or heterodimers and make up 3 isoforms of the enzyme, alpha enolase, beta enolase and gamma enolase [PMID 2373081]. Alpha enolase is a multifunctional enzyme. Besides its role in glycolysis and gluconeogenesis, it can mediate various processes such as growth control, hypoxia tolerance and allergic responses. It is a receptor and activator of plasminogen on the cell surface of leukocytes and neurons and may therefore function in the intravascular and pericellular fibrinolytic system [PMID 12666133]. It can also stimulate immunoglobulin production [PMID 1369209]. An alternatively translated product of the ENO1 gene has been shown to be identical to myc promoter-binding protein 1 (MBP-1) [PMID 10802057]. MBP1 binds to the myc promoter and acts as a transcriptional repressor [PMID 2005901]. ENO1 maps to a region of human chromosome 1 frequently deleted in human cancers, making alpha enolase a potential candidate for tumor suppression. Alpha-enolase is an autoantigen in Hashimoto encephalopathy, a rare autoimmune disease associated with Hashimoto thyroiditis [PMID 12297304].
9. ADP + H+ + phosphoenolpyruvate => pyruvate + ATP (EC 2.7.1.40; PEPDEPHOS-RXN)
   enzyme: pyruvate kinase, encoded by PKM; located in cytosol; evidence: experimental, PMID 1854723. Note: Pyruvate kinase catalyzes the last step in glycolysis, the transfer of a phosphoryl group from phosphoenolpyruvate to ADP to yield pyruvate and 1 molecule of ATP. Mammals possess 4 isozymes of pyruvate kinase: L, R, M1 and M2 encoded by two distinct genes [PMID 3126495]. L type is the major isozyme in liver and R is found in erythrocytes, see pyruvate kinase R/L. The PKM2 gene produces two isoforms of pyruvate kinase PKM1 and PKM2 via alternative splicing. PKM1 is expressed in muscle, heart and brain. While PKM2 is expressed early in embryogenesis it is later replaced by the other isozymes of pyruvate kinase after birth [PMID 15996096]. PKM2 is ubiquitiously expressed in tumor cells and its presence in plasma can be used as a diagnostic marker. Its role in tumor cells may contribute to the Warburg effect in cancer, where cells upregulate glycolysis and lactate production while decreasing oxygen consumption [PMID 15516961]. The increase in glucose consumption supports the energy required for rapid cell proliferation and provides the catabolites for lipid and nucleic acid biosynthesis [PMID 21700216]. Under hypoxic conditions PKM2 is involved in a positive feedback loop that alters glucose metabolism in cancer cells [PMID 21620138]. Translocation of PKM2 to the nucleus in tumor cells induces caspase independent apopotosis, demonstrating that this glycolytic enzyme could be used as a target for cancer therapy [PMID 17308100]. The pyruvate kinase isoform M2 (PK-M2) is allosterically activated by D-fructose 1,6-bisphosphate (FBP) and forms a homotetramer in the presence of FBP [PMID 1854723]. In the absence of FBP PK-M2 exists as a monomer. The tetrameric form has pyruvate kinase activity while the monomeric form does not. Monomeric PK-M2 is also a cytosolic thyroid hormone binding protein [PMID 2813362].
   enzyme: pyruvate kinase, encoded by PKLR; evidence: experimental, PMID 3126495. Note: Pyruvate kinase catalyzes the last step in glycolysis, the transfer of a phosphoryl group from phosphoenolpyruvate to ADP to yield pyruvate and 1 molecule of ATP. Mammals possess 4 isozymes of pyruvate kinase: L, R, M1 and M2 encoded by two distinct genes [PMID 3126495]. L type is the major isozyme in liver, R is found in erythrocytes, M1 is in muscle, heart and brain, and M2 is found in fetal tissues, see pyruvate kinase M1/M2. This protein is encoded by the PKLR gene which expresses the L and R isoforms. The PKLR gene consists of 12 exons which map to chromosome 1q23 [PMID 12196482]. Variants of this gene are associated with an increased risk of developing type 2 diabetes. Defects in pyruvate kinase L are associated with hereditary nonspherocytic hemolytic anemia in humans [PMID 3126495].
10. D-glyceraldehyde 3-phosphate <=> dihydroxyacetone phosphate (EC 5.3.1.1; TRIOSEPISOMERIZATION-RXN)
   enzyme: triosephosphate isomerase, encoded by TPI1; evidence: experimental, PMID 999838. Note: Triosephosphate isomerase 1 (TPI1) is a housekeeping enzyme expressed in all tissues which rapidly maintains equilibrium levels of triosephosphates by catalyzing the interconversion of dihydroxyacetone phosphate and glyceraldehyde-3-phosphate [PMID 2925688][PMID 2579079]. This is a critical enzyme in glycolysis, gluconeogenesis and the degradation of sucrose or fructose [PMID 999838]. Mutations in TPI1 are the cause of triosephosphate isomerase deficiency and lead to hemolytic anemia, neuromuscular disorders, cardiomyopathy, neurodegeneration and death of homozygous individuals within the first five years [PMID 14242501]. This represents the most severe genetic defect of glycolysis and many human mutations have been characterized (OMIM:190450). This cytosolic enzyme is active as a homodimer; the monomer is inactive and the most prevalent human mutations result in failure of the dimer to remain associated due to mutations encoding changes to amino acids at the dimer interface [PMID 18562316]. While no treatment for TPI1 deficiency currently exists, a single patient study using enzyme replacement therapy demonstrated a reduction in hemolysis with a very short half-life (<24hrs) [PMID 10209987]. It has been postulated that the neurodegenerative effects of homozygous mutations are due to a progressive protein misfolding disease [PMID 12023819]. Proteomic analysis of nitrosylated proteins in Alzheimer's disease brains identified triosephosphate isomerase 1 as a target of increased tyrosine nitrosylation [PMID 12787059]. In vitro studies have shown that amyloid β-peptide induced nitro-oxidative damage increases nitrosylation of TIP and that this protein modification leads to β-sheet aggregates and induces tau paired helical filament formation [PMID 19251756].
   follows step 4

Genes (26): GCK, HK2, HK1, HK3, GPI, PFKP, PFKM, PFKL, ALDOB, ALDOA, ALDOC, GAPDHS, GAPDH, PGK2, PGK1, PGAM1, PGAM2, BPGM, ENO2, ENO3, ENO1, PKM, PKLR, TPI1, HKDC1, PGAM4
